Causal activity model. Organism: Mus musculus.

1. activity of Vps54 [mutant phenotype: PMID 28658628]
   part of: gene expression [PMID 28658628]
2. activity of Vps53 [mutant phenotype: PMID 28658628]
   part of: protein targeting to lysosome [PMID 28658628]
3. activity of Vps54 [mutant phenotype: PMID 28658628]
   part of: protein targeting to lysosome [PMID 28658628]
4. activity of Vps54 [mutant phenotype: PMID 28658628]
   part of: vesicle-mediated cholesterol transport [PMID 28658628]
5. activity of Vps53 [mutant phenotype: PMID 28658628]
   part of: vesicle-mediated cholesterol transport [PMID 28658628]
6. activity of Vps54 [mutant phenotype: PMID 28658628]
   part of: protein targeting to ER [PMID 28658628]
7. activity of Vps52 [mutant phenotype: PMID 28658628]
   part of: vesicle-mediated cholesterol transport [PMID 28658628]
8. activity of Vps52 [mutant phenotype: PMID 28658628]
   part of: protein targeting [PMID 28658628]
9. activity of Vps51 [mutant phenotype: PMID 28658628]
   part of: protein targeting [PMID 28658628]
10. activity of Vps51 [mutant phenotype: PMID 28658628]
   part of: vesicle-mediated cholesterol transport [PMID 28658628]

Gene products: Vps51, Vps52, Vps53, Vps54

Model: Vps54 mouse PMID:28658628